An enzyme

Reaction:
  2,4-dichloro-2,5-dihydro-5-oxofuran-2-acetate = 2,4-dichloro-cis,cis-muconate

Reactions in KEGG:
  2,4-Dichloro-cis,cis-muconate <=> trans-2-Chloro-4-carboxymethylenebut-2-en-1,4-olide + Hydrochloric acid (R05393)
  2,4-Dichloro-2,5-dihydro-5-oxofuran-2-acetate <=> 2,4-Dichloro-cis,cis-muconate (R04345)

Substrates:
  2,4-dichloro-2,5-dihydro-5-oxofuran-2-acetate

Products:
  2,4-dichloro-cis,cis-muconate

Pathways:
  Chlorocyclohexane and chlorobenzene degradation (map00361)
  Microbial metabolism in diverse environments (map01120)

Name of this enzyme: dichloromuconate cycloisomerase
EC 5.5.1.11
Class: Isomerases > Intramolecular lyases > Intramolecular lyases (only sub-subclass identified to date)
Systematic name: 2,4-dichloro-2,5-dihydro-5-oxofuran-2-acetate lyase (ring-opening)
Also called: 2,4-dichloro-2,5-dihydro-5-oxofuran-2-acetate lyase (decyclizing)

Comment:
  Requires Mn2+. The product of cycloisomerization of dichloro-cis,cis-muconate spontaneously eliminates chloride to produce cis-4-carboxymethylene-3-chlorobut-2-en-4-olide. Also acts, in the reverse direction, on cis,cis-muconate and its monochloro-derivatives, but with lower affinity. Not identical with EC 5.5.1.1 (muconate cycloisomerase) or EC 5.5.1.7 (chloromuconate cycloisomerase).

History:
  EC 5.5.1.11 created 1992

References:
  Kuhm AE et al. Purification and characterization of dichloromuconate cycloisomerase from Alcaligenes eutrophus JMP 134. Biochem J 266:877-83 (1990) PMID:2327971
